MNXR169019: reaction in the MetaNetX namespace

Reaction: oxidized [electron-transfer flavoprotein] (MNXM1090203) + eicosanoyl-CoA (MNXM1103962) = reduced [electron-transfer flavoprotein] (MNXM1090204) + (2E)-eicosenoyl-CoA (MNXM163905)
Not balanced or not checked.
Compounds:
- oxidized [electron-transfer flavoprotein] (MNXM1090203; rheaG:10685)
- eicosanoyl-CoA (MNXM1103962; chebi:57380), C41H70N7O17P3S, charge -4, SMILES CCCCCCCCCCCCCCCCCCCC(=O)SCCNC(=O)CCNC(=O)[C@H](O)C(C)(C)COP(=O)([O-])OP(=O)([O-])OC[C@H]1O[C@@H](N2C=NC3=C2N=CN=C3N)[C@H](O)[C@@H]1OP(=O)([O-])[O-]
- reduced [electron-transfer flavoprotein] (MNXM1090204; rheaG:10686)
- (2E)-eicosenoyl-CoA (MNXM163905; chebi:74691), C41H68N7O17P3S, charge -4, SMILES CCCCCCCCCCCCCCCCC/C=C/C(=O)SCCNC(=O)CCNC(=O)[C@H](O)C(C)(C)COP(=O)([O-])OP(=O)([O-])OC[C@H]1O[C@@H](N2C=NC3=C2N=CN=C3N)[C@H](O)[C@@H]1OP(=O)([O-])[O-]

The same reaction in each source database:
- Rhea 47236: eicosanoyl-CoA + oxidized [electron-transfer flavoprotein] + H(+) = (2E)-eicosenoyl-CoA + reduced [electron-transfer flavoprotein]
